Organisms with evidence: Zea mays, Nicotiana tabacum, Papaver somniferum, Solanum tuberosum
Source: PlantCyc 17.0

Reaction steps:
1. L-tyrosine + H+ => tyramine + CO2 (EC 4.1.1.28, 4.1.1.25)
   enzyme: tyrosine decarboxylase [Rhodiola rosea], encoded by TyrDC; evidence: PMID 19487048. Note: A cDNA clone was isolated from Rhodiola rosea tissues and sequenced. The gene encodes a tyrosine decarboxylase. Gene expression analysis was carried out in Rhodiola genotypes of high and low yielding for salidroside. The deduced amino acid sequence showed 43 to 73 % similarities with other known tyrosine decarboxylases. The transcripts were expressed in roots and leaves but significantly higher in roots. The studies indicate that this enzyme is involved in the biosynthesis of salidroside.
   enzyme: tyrosine decarboxylase [Papaver somniferum], encoded by TYDC2; evidence: PMID 7929401, 7766394, 12242361. Note: The cDNA encoding a tyrosine/dopa decarboxylase (TYDC2) has been identified in Papaver somniferum and partially characterized. TYDC2 represents a member of two isoform gene subclasses (compare TYDC1) that differ in more than 25% of the amino acid sequence but express a very similar catalytic activity. The molecular function of dopa decarboxylase has been confirmed by recombinant expression of the enzyme in E. coli. Although the dopa decarboxylase is involved in the restricted biosynthesis of isoquinoline alkaloids for certain plant families (see also secologanin and strictosidine biosynthesis) TYDC activities are widely found across the plant kingdom (Facchini et al. 1995 - 7766394). The TYDC2 gene was mostly expressed in stems of Papaver somniferum in contrast to TYDC1 being expressed in roots. TYDC2 accepted both tyrosine and dopa and converted them with equal efficiency to tyramine and dopamine, respectively. However, TYDC2 showed a somewhat lower specific activity than TYDC1 resulting in a lower accumulation of both products when expressed in bacterial cultures.
   enzyme: tyrosine decarboxylase [Rhodiola sachalinensis], encoded by TyrDC
   enzyme: tyrosine decarboxylase [Arabidopsis thaliana], encoded by TYRDC1 (AT4G28680); located in cytoplasm
   enzyme: tyrosine decarboxylase [Papaver somniferum], encoded by TYDC1. Note: Tyrosine/dopa decarboxylase (TYDC) is encoded by a family of 10-15 genes in Opium poppy. Although the genes are differentially expressed in tissue and temporal manners, the catalytic activities of the different isoforms are similar. TYDC1, TYDC2 and TYDC5 expressed in E.coli have specific enzymatic activities towards dopa and tyrosine, whereas tryptophan and phenylalanine are not accepted. In poppy plants, the highest transcripts level and enzyme activities are in mature roots.
2. (E)-4-coumaroyl-CoA + tyramine => H+ + (4-coumaroyl)tyramine + coenzyme A (EC 2.3.1.110)
   enzyme: tyramine N-hydroxycinnamoyltransferase [Nicotiana tabacum], gene not recorded; evidence: PMID 9288939. Note: A tobacco THT was purified from cell culture. The enzyme showed highest specificity for feruloyl-CoA, followed by sinapoyl-CoA (66%), cinnamoyl-CoA (22%), and courmaroyl-CoA (8%). Caffeoyl-CoA is a poor substrate. Its activity was not affected by Ca2+ or Mg2+, but was increased two-fold by addition of ethanol.
   enzyme: tyramine N-hydroxycinnamoyltransferase [Papaver somniferum], gene not recorded; evidence: PMID 10467029. Note: An opium poppy THT was purified. The enzyme showed highest specificity for feruloyl-CoA, followed by cinnamoyl-CoA (41%), sinapoyl-CoA (32%), and courmaroyl-CoA (22%). Caffeoyl-CoA is a poor substrate. Its activity was not affected by Ca2+, Mg2+ or Mn2+, which agrees with that of reported tobacco THT and the recombinant potato THT, but disagrees with the native potato THT. The poppy enzyme activity is not affected by ethanol either, disagrees with that of the tobacco enzyme.
   enzyme: tyramine N-hydroxycinnamoyltransferase [Solanum tuberosum], gene not recorded (protein tyramine hydroxycinnamoyltransferase); evidence: PMID 12228382. Note: A native potato THT was partially purified. It showed the highest enzyme specificity towards cinnamoyl-CoA, followed by feruloyl-CoA (46%) and coumaroyl-CoA (32%). Both caffeoyl-CoA and sinapoyl-CoA gave about 10% specificity compared to cinnamoyl-CoA.
   enzyme: tyramine N-hydroxycinnamoyltransferase [Solanum tuberosum], encoded by THT; evidence: PMID 9933628, 12228382. Note: In potato, THT is encoded by a multigene family. The highest level of gene expression is in roots. Using cultured potato cells, it was shown that THT expression was induced by elicitor treatment. A recombinant potato THT was purified. In contrast to the tobacco and opium poppy THTs, the potato THT is the only one among the three that has a specific activity towards caffeoyl-CoA. The highest enzyme specificity (Vmax/Km) was with cinnamoyl-CoA, followed by feruloyl-CoA (47%) and caffeoyl-CoA (20%). Enzyme activities towards coumaroyl-CoA and sinapoyl-CoA were also detected to some extent. Besides tyramine, octopamine is also a good hydroxycinnamoyl-CoA acceptor. Some enzyme properties of the native THT were not found with the recombinant THT. The recombinant THT was not stimulated by Ca2+ or Mg2+. The optimum pH of the recombinant THT is between 9 and 10, whereas the native THT has a pH optimum between 6.5 and 6.8.
3. tyramine + sinapoyl-CoA => H+ + sinapoyltyramine + coenzyme A (EC 2.3.1.110)
   enzyme: tyramine N-hydroxycinnamoyltransferase [Nicotiana tabacum], gene not recorded; evidence: PMID 9288939. Note: A tobacco THT was purified from cell culture. The enzyme showed highest specificity for feruloyl-CoA, followed by sinapoyl-CoA (66%), cinnamoyl-CoA (22%), and courmaroyl-CoA (8%). Caffeoyl-CoA is a poor substrate. Its activity was not affected by Ca2+ or Mg2+, but was increased two-fold by addition of ethanol.
   enzyme: tyramine N-hydroxycinnamoyltransferase [Papaver somniferum], gene not recorded; evidence: PMID 10467029. Note: An opium poppy THT was purified. The enzyme showed highest specificity for feruloyl-CoA, followed by cinnamoyl-CoA (41%), sinapoyl-CoA (32%), and courmaroyl-CoA (22%). Caffeoyl-CoA is a poor substrate. Its activity was not affected by Ca2+, Mg2+ or Mn2+, which agrees with that of reported tobacco THT and the recombinant potato THT, but disagrees with the native potato THT. The poppy enzyme activity is not affected by ethanol either, disagrees with that of the tobacco enzyme.
   enzyme: tyramine N-hydroxycinnamoyltransferase [Solanum tuberosum], gene not recorded (protein tyramine hydroxycinnamoyltransferase); evidence: PMID 12228382. Note: A native potato THT was partially purified. It showed the highest enzyme specificity towards cinnamoyl-CoA, followed by feruloyl-CoA (46%) and coumaroyl-CoA (32%). Both caffeoyl-CoA and sinapoyl-CoA gave about 10% specificity compared to cinnamoyl-CoA.
   enzyme: tyramine N-hydroxycinnamoyltransferase [Solanum tuberosum], encoded by THT; evidence: PMID 9933628, 12228382. Note: In potato, THT is encoded by a multigene family. The highest level of gene expression is in roots. Using cultured potato cells, it was shown that THT expression was induced by elicitor treatment. A recombinant potato THT was purified. In contrast to the tobacco and opium poppy THTs, the potato THT is the only one among the three that has a specific activity towards caffeoyl-CoA. The highest enzyme specificity (Vmax/Km) was with cinnamoyl-CoA, followed by feruloyl-CoA (47%) and caffeoyl-CoA (20%). Enzyme activities towards coumaroyl-CoA and sinapoyl-CoA were also detected to some extent. Besides tyramine, octopamine is also a good hydroxycinnamoyl-CoA acceptor. Some enzyme properties of the native THT were not found with the recombinant THT. The recombinant THT was not stimulated by Ca2+ or Mg2+. The optimum pH of the recombinant THT is between 9 and 10, whereas the native THT has a pH optimum between 6.5 and 6.8.
   follows step 1
4. tyramine + (E)-cinnamoyl-CoA => H+ + cinnamoyltyramine + coenzyme A (EC 2.3.1.110)
   enzyme: tyramine N-hydroxycinnamoyltransferase [Nicotiana tabacum], gene not recorded; evidence: PMID 9288939. Note: A tobacco THT was purified from cell culture. The enzyme showed highest specificity for feruloyl-CoA, followed by sinapoyl-CoA (66%), cinnamoyl-CoA (22%), and courmaroyl-CoA (8%). Caffeoyl-CoA is a poor substrate. Its activity was not affected by Ca2+ or Mg2+, but was increased two-fold by addition of ethanol.
   enzyme: tyramine N-hydroxycinnamoyltransferase [Papaver somniferum], gene not recorded; evidence: PMID 10467029. Note: An opium poppy THT was purified. The enzyme showed highest specificity for feruloyl-CoA, followed by cinnamoyl-CoA (41%), sinapoyl-CoA (32%), and courmaroyl-CoA (22%). Caffeoyl-CoA is a poor substrate. Its activity was not affected by Ca2+, Mg2+ or Mn2+, which agrees with that of reported tobacco THT and the recombinant potato THT, but disagrees with the native potato THT. The poppy enzyme activity is not affected by ethanol either, disagrees with that of the tobacco enzyme.
   enzyme: tyramine N-hydroxycinnamoyltransferase [Solanum tuberosum], gene not recorded (protein tyramine hydroxycinnamoyltransferase); evidence: PMID 12228382. Note: A native potato THT was partially purified. It showed the highest enzyme specificity towards cinnamoyl-CoA, followed by feruloyl-CoA (46%) and coumaroyl-CoA (32%). Both caffeoyl-CoA and sinapoyl-CoA gave about 10% specificity compared to cinnamoyl-CoA.
   enzyme: tyramine N-hydroxycinnamoyltransferase [Solanum tuberosum], encoded by THT; evidence: PMID 9933628, 12228382. Note: In potato, THT is encoded by a multigene family. The highest level of gene expression is in roots. Using cultured potato cells, it was shown that THT expression was induced by elicitor treatment. A recombinant potato THT was purified. In contrast to the tobacco and opium poppy THTs, the potato THT is the only one among the three that has a specific activity towards caffeoyl-CoA. The highest enzyme specificity (Vmax/Km) was with cinnamoyl-CoA, followed by feruloyl-CoA (47%) and caffeoyl-CoA (20%). Enzyme activities towards coumaroyl-CoA and sinapoyl-CoA were also detected to some extent. Besides tyramine, octopamine is also a good hydroxycinnamoyl-CoA acceptor. Some enzyme properties of the native THT were not found with the recombinant THT. The recombinant THT was not stimulated by Ca2+ or Mg2+. The optimum pH of the recombinant THT is between 9 and 10, whereas the native THT has a pH optimum between 6.5 and 6.8.
   follows step 1
5. feruloyl-CoA + tyramine <=> H+ + N-feruloyltyramine + coenzyme A (EC 2.3.1.110)
   enzyme: tyramine N-hydroxycinnamoyltransferase [Nicotiana tabacum], gene not recorded; activated by ethanol; evidence: PMID 9288939. Note: A tobacco THT was purified from cell culture. The enzyme showed highest specificity for feruloyl-CoA, followed by sinapoyl-CoA (66%), cinnamoyl-CoA (22%), and courmaroyl-CoA (8%). Caffeoyl-CoA is a poor substrate. Its activity was not affected by Ca2+ or Mg2+, but was increased two-fold by addition of ethanol.
   enzyme: tyramine N-hydroxycinnamoyltransferase [Papaver somniferum], gene not recorded; inhibited by copper sulfate, Zn2+; evidence: PMID 10467029. Note: An opium poppy THT was purified. The enzyme showed highest specificity for feruloyl-CoA, followed by cinnamoyl-CoA (41%), sinapoyl-CoA (32%), and courmaroyl-CoA (22%). Caffeoyl-CoA is a poor substrate. Its activity was not affected by Ca2+, Mg2+ or Mn2+, which agrees with that of reported tobacco THT and the recombinant potato THT, but disagrees with the native potato THT. The poppy enzyme activity is not affected by ethanol either, disagrees with that of the tobacco enzyme.
   enzyme: feruloyl-CoA:tyramine N-(hydroxycinnamoyl)transferase [Solanum tuberosum], gene not recorded (protein tyramine hydroxycinnamoyltransferase); activated by Mg2+, Mn2+, Ca2+, Cu2+; inhibited by Zn2+, Fe2+; evidence: PMID 12228382. Note: A native potato THT was partially purified. It showed the highest enzyme specificity towards cinnamoyl-CoA, followed by feruloyl-CoA (46%) and coumaroyl-CoA (32%). Both caffeoyl-CoA and sinapoyl-CoA gave about 10% specificity compared to cinnamoyl-CoA.
   enzyme: tyramine N-hydroxycinnamoyltransferase [Solanum tuberosum], encoded by THT; evidence: PMID 9933628, 12228382. Note: In potato, THT is encoded by a multigene family. The highest level of gene expression is in roots. Using cultured potato cells, it was shown that THT expression was induced by elicitor treatment. A recombinant potato THT was purified. In contrast to the tobacco and opium poppy THTs, the potato THT is the only one among the three that has a specific activity towards caffeoyl-CoA. The highest enzyme specificity (Vmax/Km) was with cinnamoyl-CoA, followed by feruloyl-CoA (47%) and caffeoyl-CoA (20%). Enzyme activities towards coumaroyl-CoA and sinapoyl-CoA were also detected to some extent. Besides tyramine, octopamine is also a good hydroxycinnamoyl-CoA acceptor. Some enzyme properties of the native THT were not found with the recombinant THT. The recombinant THT was not stimulated by Ca2+ or Mg2+. The optimum pH of the recombinant THT is between 9 and 10, whereas the native THT has a pH optimum between 6.5 and 6.8.
   follows step 1

Genes (5): TyrDC, TYDC2, TYRDC1, TYDC1, THT

The pathway described above is: hydroxycinnamic acid tyramine amides biosynthesis

Identifier: PWY-5474
Pathway class: Nitrogen-Containing Secondary Compound Biosynthesis
Expected taxonomic range: Embryophyta
References: PMID 10879473, 9933628, 12228382, 10467029, 9288939

Summary:
Like hydroxycinnamic acid serotonin amides (hydroxycinnamic acid serotonin amides biosynthesis), hydroxycinnamic acid tyramine amides belong to the larger group of N-hydroxycinnamic acid amides (HCAAs). HCAAs are synthesized by the condensation of hydroxycinnamoyl-CoA thioesters and aromatic amines. The hydroxycinnamoyl-CoA thioesters include cinnamoyl-CoA, p-coumaroyl-CoA, caffeoyl-CoA, feruloyl-CoA and sinapoyl-CoA. The aromatic amines include tyramine, octopamine, tryptamine, serotonin, dopamine and noradrenaline. The biosynthesis of HCAAs of tyramine is catalyzed by tyramine N-hydroxycinnamoyltransferase (THT). Hydroxycinnamic acid tyramine amides are wide-spread in higher plants. They are frequently found insoluble constituents of the cell wall. Incorporation of hydroxycinnamic acid tyramine amides into cell wall is believed to enhance the efficiency of cell all to act as a barrier against pathogens by increasing the rigidity and decreasing the digestibility of the cell wall. In agreement with their proposed roles, the potato THT activity was shown increase upon pathogen (P. infestans) infection, and also increase in wounded tuber[PMID 9933628].
